Type: inorganic

Targets:
- Kir1.1 [Kcnj1] (activator, activation; pEC50 2.3; rat; PMID 8663367)
- Kir4.2 [Kcnj15] (activator, activation; mouse; PMID 9882736, 22025665)

Ligand: K+